Biosynthesis of secondary metabolites (KEGG pathway; reactions matched in BKMS-react) (part 9 of 17)

- 10-deoxymethynolide synthase (EC 2.3.1.239): malonyl-CoA + 5 (2S)-methylmalonyl-CoA + 5 NADPH + 5 H+ = 10-deoxymethynolide + 6 CoA + 6 CO2 + 5 NADP+ + 2 H2O
   note: type I polyketide synthase,PikA1-3; natural substrates
   ids: KEGG R06458; MetaCyc RXN-15103; BRENDA BR51189
- narbonolide synthase (EC 2.3.1.240): malonyl-CoA + 6 (2S)-methylmalonyl-CoA + 5 NADPH + 5 H+ = narbonolide + 7 CoA + 7 CO2 + 5 NADP+ + 2 H2O
   note: type I polyketide synthase, PikA1-4; natural substrates
   ids: KEGG R06459; MetaCyc RXN-15105; BRENDA BR51190
- (3,5-dihydroxyphenyl)acetyl-CoA 1,2-dioxygenase (EC 1.13.11.80): (3,5-dihydroxyphenyl)acetyl-CoA + O2 = 2-(3,5-dihydroxyphenyl)-2-oxoacetate + CoA
   note: cofactor-independent dioxygenase,DpgC; natural substrates
   ids: KEGG R06624; MetaCyc RXN-16269; BRENDA BR51204
- deoxynogalonate monooxygenase (EC 1.13.12.22): deoxynogalonate + O2 = nogalonate + H2O
   note: cofactor-independent monooxygenase, snoaB; natural substrates
   ids: KEGG R09327; MetaCyc RXN-16270; BRENDA BR51205
- dTDP-3,4-didehydro-2,6-dideoxy-alpha-D-glucose 3-reductase (EC 1.1.1.384): dTDP-4-dehydro-2,6-dideoxy-alpha-D-glucose + NADP+ = dTDP-3,4-didehydro-2,6-dideoxy-alpha-D-glucose + NADPH + H+
   note: natural substrates
   ids: KEGG R05526; MetaCyc RXN-16262; BRENDA BR51206
- 27-O-demethylrifamycin SV methyltransferase (EC 2.1.1.315): S-adenosyl-L-methionine + 27-O-demethylrifamycin SV = S-adenosyl-L-homocysteine + rifamycin SV
   note: Rif-orf14; natural substrates
   ids: KEGG R06998; MetaCyc RXN-9611; BRENDA BR51221
- 3,5-dihydroxyphenylacetyl-CoA synthase (EC 2.3.1.246): 4 malonyl-CoA = (3,5-dihydroxyphenylacetyl)-CoA + 3 CoA + 4 CO2 + H2O
   note: typeIII polyketide synthase, DpgA   dehydratase/isomerase, DpgB+DpgD   multi-step reaction; natural substrates, multi-step reaction
   ids: KEGG R06625; MetaCyc RXN-16276; BRENDA BR51223
- nogalonic acid methyl ester cyclase (EC 5.5.1.26): Methyl nogalonate <=> Nogalaviketone
   note: natural substrates
   ids: KEGG R09328; MetaCyc RXN-16288; BRENDA BR51253
- phenacrylate decarboxylase (EC 4.1.1.102) [Saccharomyces cerevisiae S288C FDC1; Bacillus subtilis subsp. subtilis str. 168 padC]; no enzyme assigned: 4-coumarate = 4-vinylphenol + CO2
   note: natural substrates
   ids: KEGG R02952; MetaCyc RXN-802; SABIO-RK 2808; BRENDA BR51532
- dTDP-4-dehydro-6-deoxy-alpha-D-glucopyranose 2,3-dehydratase (EC 4.2.1.159): dTDP-4-dehydro-6-deoxy-alpha-D-glucopyranose = dTDP-3,4-didehydro-2,6-dideoxy-alpha-D-glucose + H2O
   note: natural substrates
   ids: KEGG R05518; MetaCyc RXN-16567; BRENDA BR51535
- dTDP-4-amino-2,3,4,6-tetradeoxy-D-glucose N,N-dimethyltransferase (EC 2.1.1.324): 2 S-adenosyl-L-methionine + dTDP-4-amino-2,3,4,6-tetradeoxy-alpha-D-erythro-hexopyranose = 2 S-adenosyl-L-homocysteine + dTDP-alpha-D-forosamine
   note: two-step reaction (see R11452+R11453); natural substrates
   ids: KEGG R08932; MetaCyc RXN-17384; BRENDA BR51593
- dTDP-4-dehydro-2,3,6-trideoxy-D-glucose 4-aminotransferase (EC 2.6.1.110): dTDP-4-amino-2,3,4,6-tetradeoxy-alpha-D-erythro-hexopyranose + 2-oxoglutarate = dTDP-4-dehydro-2,3,6-trideoxy-alpha-D-hexopyranose + L-glutamate
   note: natural substrates
   ids: KEGG R08931; MetaCyc RXN-12407; BRENDA BR51597
- bacteriochlorophyllide a dehydrogenase (EC 1.1.1.396): 3-deacetyl-3-(1-hydroxyethyl)bacteriochlorophyllide a + NAD+ = bacteriochlorophyllide a + NADH + H+
   note: natural substrates
   ids: KEGG R09055; MetaCyc RXN-8787; BRENDA BR51634
- coproporphyrinogen III oxidase (coproporphyrin-forming) (EC 1.3.3.15) [Bacillus subtilis subsp. subtilis str. 168 cgoX]; protoporphyrinogen oxidase (EC 1.3.3.4) [Homo sapiens PPOX; Mus musculus Ppox; Saccharomyces cerevisiae S288C HEM14; Arabidopsis thaliana PPOX2, PPOX1]: coproporphyrinogen III + 3 O2 = coproporphyrin III + 3 H2O2
   note: multi-step reaction; natural substrates, multi-step reaction
   ids: KEGG R04178; MetaCyc RXN-17517; SABIO-RK 13675; BRENDA BR51650
- chlorophyllide a reductase (EC 1.3.7.15): 3-deacetyl-3-(1-hydroxyethyl)bacteriochlorophyllide a + 2 oxidized ferredoxin [iron-sulfur] cluster + ADP + phosphate = 3-devinyl-3-(1-hydroxyethyl)chlorophyllide a + 2 reduced ferredoxin [iron-sulfur] cluster + ATP + H2O + 2 H+
   note: natural substrates, generic, protein
   ids: KEGG R09060; MetaCyc RXN-8786; BRENDA BR51654
- chlorophyllide a 31-hydratase (EC 4.2.1.165); 3-vinyl bacteriochlorophyllide d 31-hydratase (EC 4.2.1.169): 3-devinyl-3-(1-hydroxyethyl)chlorophyllide a = chlorophyllide a + H2O
   note: natural substrates
   ids: KEGG R09059; MetaCyc RXN-8785; BRENDA BR51660,BS436424
- chlorophyllide a 31-hydratase (EC 4.2.1.165); 3-vinyl bacteriochlorophyllide d 31-hydratase (EC 4.2.1.169): 3-deacetyl-3-(1-hydroxyethyl)bacteriochlorophyllide a = 3-deacetyl-3-vinylbacteriochlorophyllide a + H2O
   note: natural substrates
   ids: KEGG R09054; MetaCyc RXN-8793; BRENDA BR51661
- dTDP-4-dehydro-2,6-dideoxy-D-glucose 3-dehydratase (EC 4.2.1.164): dTDP-4-dehydro-2,6-dideoxy-alpha-D-glucose + 2 reduced ferredoxin [iron-sulfur] cluster + 2 H+ = dTDP-4-dehydro-2,3,6-trideoxy-alpha-D-hexopyranose + H2O + 2 oxidized ferredoxin [iron-sulfur] cluster
   note: natural substrates, generic, protein
   ids: KEGG R08930; MetaCyc RXN-12406; BRENDA BR51718
- phosphonoformate cytidylyltransferase (EC 2.7.7.93): CTP + phosphonoformate = CMP-5'-phosphonoformate + diphosphate
   note: cytidylyltransferase; natural substrates
   ids: KEGG R08867; MetaCyc RXN-10834; BRENDA BR51763
- chlorophyllide a hydrolase (EC 3.1.1.100): chlorophyllide a + H2O = 8-ethyl-12-methyl-3-vinyl-bacteriochlorophyllide d + methanol + CO2
   note: natural substrates
   ids: KEGG R09061; MetaCyc RXN-17429; BRENDA BR51768
- 5-amino-6-(5-phospho-D-ribitylamino)uracil phosphatase (EC 3.1.3.104) [Escherichia coli K-12 ybjI, yigB; Arabidopsis thaliana FHY1, GPP1, PYRP2; Bacillus subtilis subsp. subtilis str. 168 ycsE, yitU, ywtE]: 5-amino-6-(5-phospho-D-ribitylamino)uracil + H2O = 5-amino-6-(D-ribitylamino)uracil + phosphate
   note: natural substrates
   ids: KEGG R07280; MetaCyc RIBOPHOSPHAT-RXN; SABIO-RK 8920; BRENDA BR51773
- 5a,11a-dehydrotetracycline reductase (EC 1.3.98.4): tetracycline + oxidized coenzyme F420 = 5a,11a-dehydrotetracycline + reduced coenzyme F420
   note: natural substrates, generic, protein
   ids: KEGG R05459; MetaCyc RXN-17988; BRENDA BR51789
- 6-methylpretetramide 4-monooxygenase (EC 1.14.13.232): 6-methylpretetramide + NADPH + H+ + O2 = 4-hydroxy-6-methylpretetramide + NADP+ + H2O
   note: subsequently R05462; natural substrates
   ids: KEGG R05463; MetaCyc RXN-17981; BRENDA BR51807
- 4-hydroxy-6-methylpretetramide 12a-monooxygenase (EC 1.14.13.233): 4-hydroxy-6-methylpretetramide + NADPH + H+ + O2 = 4-de(dimethylamino)-4-oxoanhydrotetracycline + NADP+ + H2O
   note: following after R05463; natural substrates
   ids: KEGG R05462; MetaCyc RXN-17980; BRENDA BR51808
- 5a,11a-dehydrotetracycline 5-monooxygenase (EC 1.14.13.234): 5a,11a-dehydrotetracycline + NADPH + H+ + O2 = 5a,11a-dehydrooxytetracycline + NADP+ + H2O
   note: natural substrates
   ids: KEGG R09198; MetaCyc RXN-17976; BRENDA BR51809
- anaerobic magnesium-protoporphyrin IX monomethyl ester cyclase (EC 1.21.98.3); no enzyme assigned: magnesium-protoporphyrin IX 13-monomethyl ester + S-adenosyl-L-methionine + H2O = 131-hydroxy-magnesium-protoporphyrin IX 13-monomethyl ester + 5'-deoxyadenosine + L-methionine
   note: subsequently R06269+R06270; natural substrates
   ids: KEGG R06268; MetaCyc RXN-8797; BRENDA BR51845
- no enzyme assigned; anaerobic magnesium-protoporphyrin IX monomethyl ester cyclase (EC 1.21.98.3): 131-hydroxy-magnesium-protoporphyrin IX 13-monomethyl ester + S-adenosyl-L-methionine = 131-oxo-magnesium-protoporphyrin IX 13-monomethyl ester + 5'-deoxyadenosine + L-methionine
   note: following after R06268, subsequently R06270; natural substrates
   ids: KEGG R06269; MetaCyc RXN-8798; BRENDA BR51846
- anaerobic magnesium-protoporphyrin IX monomethyl ester cyclase (EC 1.21.98.3); no enzyme assigned: 131-oxo-magnesium-protoporphyrin IX 13-monomethyl ester + S-adenosyl-L-methionine = 3,8-divinyl protochlorophyllide a + 5'-deoxyadenosine + L-methionine
   note: following after R06268+R06269; natural substrates
   ids: KEGG R06270; MetaCyc RXN-8799; BRENDA BR51847
- 4-amino-anhydrotetracycline N4-methyltransferase (EC 2.1.1.335): S-adenosyl-L-methionine + 4-amino-4-de(dimethylamino)anhydrotetracycline = S-adenosyl-L-homocysteine + 4-methylamino-4-de(dimethylamino)anhydrotetracycline
   note: natural substrates
   ids: KEGG R09191; MetaCyc RXN-17977; BRENDA BR51855
- norbelladine O-methyltransferase (EC 2.1.1.336): S-adenosyl-L-methionine + norbelladine = S-adenosyl-L-homocysteine + 4'-O-methylnorbelladine
   note: natural substrates
   ids: KEGG R08437; MetaCyc RXN-18122; BRENDA BR51861
- no enzyme assigned; magnesium-protoporphyrin IX monomethyl ester (oxidative) cyclase (EC 1.14.13.81) [Arabidopsis thaliana CRD1]: magnesium-protoporphyrin IX 13-monomethyl ester + NADPH + H+ + O2 = 131-hydroxy-magnesium-protoporphyrin IX 13-monomethyl ester + NADP+ + H2O
   note: first step of three-step reaction (see R10068, R06265+R06266+R06267); natural substrates
   ids: KEGG R06265; MetaCyc RXN-5282; BRENDA BR51936
- magnesium-protoporphyrin IX monomethyl ester (oxidative) cyclase (EC 1.14.13.81) [Arabidopsis thaliana CRD1]; no enzyme assigned: 131-hydroxy-magnesium-protoporphyrin IX 13-monomethyl ester + NADPH + H+ + O2 = 131-oxo-magnesium-protoporphyrin IX 13-monomethyl ester + NADP+ + 2 H2O
   note: second step of three-step reaction (see R10068, R06265+R06266+R06267); natural substrates
   ids: KEGG R06266; MetaCyc RXN-5283; BRENDA BR51937
- no enzyme assigned; magnesium-protoporphyrin IX monomethyl ester (oxidative) cyclase (EC 1.14.13.81) [Arabidopsis thaliana CRD1]: 131-oxo-magnesium-protoporphyrin IX 13-monomethyl ester + NADPH + H+ + O2 = 3,8-divinyl protochlorophyllide a + NADP+ + 2 H2O
   note: last step of three-step reaction (see R10068, R06265+R06266+R06267); natural substrates
   ids: KEGG R06267; MetaCyc RXN-5284; BRENDA BR51938
- reticuline N-methyltransferase (EC 2.1.1.337): S-adenosyl-L-methionine + (S)-corytuberine = S-adenosyl-L-homocysteine + (S)-magnoflorine
   note: coclaurine N-methyltransferase; natural substrates
   ids: KEGG R08791; MetaCyc RXN-9315; BRENDA BR51955,BS438442
- 2-phosphinomethylmalate synthase (EC 2.3.3.18): acetyl-CoA + H2O + 3-(hydroxyphosphinoyl)pyruvate = phosphinomethylmalate + CoA
   note: 2-phosphinomethylmalic acid synthase; natural substrates
   ids: KEGG R08870; MetaCyc RXN-10829; BRENDA BR51965
- magnesium dechelatase (EC 4.99.1.10) [Arabidopsis thaliana SGR1, SGR2, SGRL]: chlorophyll a + 2 H+ = pheophytin a + Mg2+
   note: Dechelation of Mg2+ in chlorophyll a to form pheophytin a has been observed in parsley leaves |CITS [16593821]|, olives |CITS [MinguezMosquera]|, and cabbage in coleslaw |CITS [Heaton96]|.  Dephytolization to form pheophorbide a was observed in coleslaw cabbage, but not in olives or parsley.; natural substrates
   ids: KEGG R08584; MetaCyc RXN-8378; BRENDA BR52076
- magnesium dechelatase (EC 4.99.1.10) [Arabidopsis thaliana SGR1, SGR2, SGRL]: chlorophyllide a + 2 H+ = pheophorbide a + Mg2+
   note: natural substrates
   ids: KEGG R09033; MetaCyc RXN-7739; BRENDA BR52077
- nitric-oxide synthase (NADPH) (EC 1.14.13.39) [Homo sapiens NOS1, NOS2, NOS3; Mus musculus Nos1, Nos2, Nos3; Arabidopsis thaliana NOA1]; nitric-oxide synthase (flavodoxin) (EC 1.14.14.47) [Bacillus subtilis subsp. subtilis str. 168 nos]: 2 L-arginine + 3 NADPH + 3 H+ + 4 O2 = 2 L-citrulline + 2 nitric oxide + 3 NADP+ + 4 H2O
   note: multi-step reaction (see R00558+R00111)   NADH (see R10106); natural substrates, multi-step reaction
   ids: KEGG R00557; MetaCyc NITRIC-OXIDE-SYNTHASE-RXN; SABIO-RK 969; BRENDA BR52111,BS394886
- 4-hydroxy-3-prenylphenylpyruvate oxygenase (EC 1.13.11.83): 3-dimethylallyl-4-hydroxyphenylpyruvate + O2 = 3-dimethylallyl-4-hydroxymandelate + CO2
   note: natural substrates
   ids: KEGG R06758; MetaCyc RXN-14671; BRENDA BR52134
- 4-hydroxy-3-prenylbenzoate synthase (EC 1.13.12.23): 3-dimethylallyl-4-hydroxymandelate + O2 = 3-dimethylallyl-4-hydroxybenzoate + CO2 + H2O
   note: natural substrates
   ids: KEGG R06759; MetaCyc RXN-14670; BRENDA BR52137
- L-tryptophan decarboxylase (EC 4.1.1.105); aromatic-L-amino-acid decarboxylase (EC 4.1.1.28) [Homo sapiens DDC; Mus musculus Ddc]; phenylalanine decarboxylase (EC 4.1.1.53): L-tryptophan = tryptamine + CO2
   note: natural substrates
   ids: KEGG R00685; MetaCyc AROMATIC-L-AMINO-ACID-DECARBOXYLASE-RXN; SABIO-RK 1065; BRENDA BR52265
- N-hydroxythioamide S-beta-glucosyltransferase (EC 2.4.1.195) [Arabidopsis thaliana UGT74B1]: UDP-alpha-D-glucose + (E)-2-(1H-indol-3-yl)-1-thioacetohydroximate = UDP + desulfoglucobrassicin
   note: natural substrates
   ids: KEGG R08164; MetaCyc RXN-1442; BRENDA BR52366
- 2-polyprenylphenol 6-hydroxylase (EC 1.14.13.240) [Escherichia coli K-12 ubiI]: 2-Polyprenylphenol + NADPH + H+ + Oxygen <=> 2-Polyprenyl-6-hydroxyphenol + NADP+ + H2O
   note: general reaction (see R04987, n=5-9); natural substrates, generic, polymer
   ids: KEGG R08768; MetaCyc RXN-18459; BRENDA BR52396
- beta-carotene 4-ketolase (EC 1.14.99.63): beta-carotene + 2 reduced acceptor + 2 O2 = echinenone + 2 acceptor + 3 H2O
   note: natural substrates, generic
   ids: KEGG R05345; MetaCyc RXN-8184; BRENDA BR52476
- beta-carotene 4-ketolase (EC 1.14.99.63): echinenone + 2 reduced acceptor + 2 O2 = canthaxanthin + 2 acceptor + 3 H2O
   note: natural substrates, generic
   ids: KEGG R07563; MetaCyc RXN-8185; BRENDA BR52477
- zeaxanthin 4-ketolase (EC 1.14.99.64): zeaxanthin + 2 reduced acceptor + 2 O2 = adonixanthin + 2 acceptor + 3 H2O
   note: beta-carotene ketolase(crtW); natural substrates, generic
   ids: KEGG R07571; MetaCyc RXN-8189; BRENDA BR52478
- beta-carotene 4-ketolase (EC 1.14.99.63); zeaxanthin 4-ketolase (EC 1.14.99.64): adonixanthin + 2 reduced acceptor + 2 O2 = (3S,3'S)-astaxanthin + 2 acceptor + 3 H2O
   note: beta-carotene ketolase(crtW); natural substrates, generic
   ids: KEGG R07573; MetaCyc RXN-8190; BRENDA BR52479,BS444207
-  (EC 43380); aromatic 2-oxoacid reductase (EC 1.1.1.110); hydroxyphenylpyruvate reductase (EC 1.1.1.237) [Escherichia coli K-12 hcxB]; glyoxylate reductase (EC 1.1.1.26) [Saccharomyces cerevisiae S288C GOR1]; L-lactate dehydrogenase (EC 1.1.1.27) [Homo sapiens LDHAL6A, LDHAL6B, LDHA, LDHB, LDHC; Mus musculus Ldha, Ldhb, Ldhc; Bacillus subtilis subsp. subtilis str. 168 ldh]; D-2-hydroxyacid dehydrogenase (NADP+) (EC 1.1.1.272); D-lactate dehydrogenase (EC 1.1.1.28) [Escherichia coli K-12 ldhA]; L-2-hydroxycarboxylate dehydrogenase (NAD+) (EC 1.1.1.337); D-2-hydroxyacid dehydrogenase (NAD+) (EC 1.1.1.345); malate dehydrogenase (EC 1.1.1.37) [Homo sapiens MDH1, MDH2, PHGDH; Mus musculus Mdh1, Mdh2; Saccharomyces cerevisiae S288C MDH2, MDH1, MDH3; Escherichia coli K-12 mdh; Arabidopsis thaliana MDH1, MDH2, MDH3, At1g53240, At3g15020, At3g47520, PMDH1, PMDH2; Bacillus subtilis subsp. subtilis str. 168 mdh]; glyoxylate reductase (NADP+) (EC 1.1.1.79) [Homo sapiens GRHPR; Mus musculus Grhpr; Saccharomyces cerevisiae S288C GOR1; Escherichia coli K-12 ghrA, ghrB; Arabidopsis thaliana GLYR1, GLYR2, HPR2, HPR3]; diiodophenylpyruvate reductase (EC 1.1.1.96): (R)-3-(phenyl)lactate + NAD+ = 3-phenylpyruvate + NADH + H+
   note: NADP+ (see R01371); natural substrates
   ids: KEGG R01370; MetaCyc RXN-10816; SABIO-RK 1572,9871; BRENDA BR52504,BS186998
- thebaine synthase (EC 4.2.99.24): salutaridinol 7-O-acetate = thebaine + acetate
   note: The reaction occurs spontaneously when the pH is between 8-9.; The reaction occurs spontaneously at pH 8-9 |CITS: [8537369]|. However, it requires |FRAME: EC-4.2.99.24|, at neutral pH |CITS: [29807982]|.; natural substrates
   ids: KEGG R04769; MetaCyc RXN-8144; BRENDA BR52702
- tocopherol C-methyltransferase (EC 2.1.1.95) [Arabidopsis thaliana VTE4]: S-adenosyl-L-methionine + delta-tocopherol = S-adenosyl-L-homocysteine + beta-tocopherol
   note: natural substrates
   ids: KEGG R07504; MetaCyc RXN-2562; BRENDA BR52800
- no enzyme assigned; spontaneous reaction (EC 0.0.0.0): L-glutamate 5-semialdehyde = (S)-1-pyrroline-5-carboxylate + H+ + H2O
   note: non enzymatic; natural substrates
   ids: KEGG R03314; MetaCyc SPONTPRO-RXN; BRENDA BR52883
-  (EC SPONTANEOUS); spontaneous reaction (EC 0.0.0.0);  (EC 3.5.99): L-2-Amino-6-oxoheptanedioate <=> 2,3,4,5-Tetrahydrodipicolinate + H2O
   note: non-enzymatic; natural substrates
   ids: KEGG R04336; MetaCyc RXN-4821; BRENDA BR52889
-  (EC SPONTANEOUS); spontaneous reaction (EC 0.0.0.0); 3-isopropylmalate dehydrogenase (EC 1.1.1.85) [Saccharomyces cerevisiae S288C LEU2; Escherichia coli K-12 leuB; Arabidopsis thaliana IMDH1, IMDH2, IMDH3; Bacillus subtilis subsp. subtilis str. 168 leuB]: (2S)-2-isopropyl-3-oxosuccinate + H+ = 4-methyl-2-oxopentanoate + CO2
   note: spontaneous (following EC 1.1.1.85 or R04426 reaction); natural substrates
   ids: KEGG R01652; MetaCyc RXN-7800; BRENDA BR52894
- phosphoribosylglycinamide formyltransferase 2 (EC 6.3.1.21) [Escherichia coli K-12 purT; Bacillus subtilis subsp. subtilis str. 168 purT]; no enzyme assigned: ATP + formate + N1-(5-phospho-beta-D-ribosyl)glycinamide = ADP + phosphate + N2-formyl-N1-(5-phospho-beta-D-ribosyl)glycinamide
   note: natural substrates
   ids: KEGG R06974; MetaCyc GARTRANSFORMYL2-RXN; SABIO-RK 7480; BRENDA BR53149
- pyruvate dehydrogenase system (EC 1.2.1.104); pyruvate dehydrogenase (acetyl-transferring) (EC 1.2.4.1) [Homo sapiens PDHA2, PDHA1, PDHB; Mus musculus Pdha2, Pdha1, Pdhb; Saccharomyces cerevisiae S288C PDA1, PDB1; Escherichia coli K-12 aceE; Arabidopsis thaliana E1 ALPHA, IAR4, PDH-E1 ALPHA, PDH2, PDH-E1 BETA, E1-BETA-2; Bacillus subtilis subsp. subtilis str. 168 pdhA, pdhB]; oxoglutarate dehydrogenase (succinyl-transferring) (EC 1.2.4.2) [Homo sapiens OGDH, OGDHL; Mus musculus Ogdh; Saccharomyces cerevisiae S288C KGD1; Escherichia coli K-12 sucA; Bacillus subtilis subsp. subtilis str. 168 odhA]; 3-methyl-2-oxobutanoate dehydrogenase (2-methylpropanoyl-transferring) (EC 1.2.4.4) [Homo sapiens BCKDHA, BCKDHB; Mus musculus Bckdha, Bckdhb; Arabidopsis thaliana At1g21400, At5g09300, BCDH BETA1, DIN4; Bacillus subtilis subsp. subtilis str. 168 bfmBAA, bfmBAB]: pyruvate + CoA + NAD+ = acetyl-CoA + CO2 + NADH
   note: multienzyme system   multi-step reaction (see R01699+R02569+R07618); natural substrates, multi-step reaction
   ids: KEGG R00209; MetaCyc PYRUVDEH-RXN; SABIO-RK 523; BRENDA BR53165
- 2-oxoglutarate dehydrogenase system (EC 1.2.1.105); oxoglutarate dehydrogenase (succinyl-transferring) (EC 1.2.4.2) [Homo sapiens OGDH, OGDHL; Mus musculus Ogdh; Saccharomyces cerevisiae S288C KGD1; Escherichia coli K-12 sucA; Bacillus subtilis subsp. subtilis str. 168 odhA]; 3-methyl-2-oxobutanoate dehydrogenase (2-methylpropanoyl-transferring) (EC 1.2.4.4) [Homo sapiens BCKDHA, BCKDHB; Mus musculus Bckdha, Bckdhb; Arabidopsis thaliana At1g21400, At5g09300, BCDH BETA1, DIN4; Bacillus subtilis subsp. subtilis str. 168 bfmBAA, bfmBAB]: 2-oxoglutarate + CoA + NAD+ = succinyl-CoA + CO2 + NADH
   note: multienzyme system: ec 1.2.4.2, ec 2.3.1.61 and ec 1.8.1.4   multi-step reaction (see R01700+R02570+R07618); This reaction sums up the three reactions that are catalyzed by the |FRAME: PWY-5084 "2-oxoglutarate dehydrogenase complex"|.; natural substrates, multi-step reaction
   ids: KEGG R08549; MetaCyc 2OXOGLUTARATEDEH-RXN; SABIO-RK 8163; BRENDA BR53166
- heme a synthase (EC 1.17.99.9) [Homo sapiens COX15; Mus musculus Cox15; Saccharomyces cerevisiae S288C COX15; Arabidopsis thaliana COX15; Bacillus subtilis subsp. subtilis str. 168 ctaA]: ferroheme o + H2O + 2 acceptor = ferroheme a + 2 reduced acceptor
   note: three-step reaction (see R12681+R12682+R12683); natural substrates, generic
   ids: KEGG R07412; MetaCyc RXN-18399; BRENDA BR53179
- no enzyme assigned; spontaneous reaction (EC 0.0.0.0): neopinone = codeinone
   note: natural substrates
   ids: KEGG R05125; MetaCyc RXN-8150; BRENDA BR53336
- acetate-CoA ligase (EC 6.2.1.1) [Homo sapiens ACSS1, ACSS2, ACSS3, DIP2A; Mus musculus Acss1, Acss2, Acss3, Dip2a; Saccharomyces cerevisiae S288C ACS1, ACS2; Escherichia coli K-12 acs; Arabidopsis thaliana ACS, AAE7; Bacillus subtilis subsp. subtilis str. 168 acsA]; propionate-CoA ligase (EC 6.2.1.17) [Homo sapiens ACSS1, ACSS2, ACSM3, ACSS3; Mus musculus Acss1, Acss2, Acsm3, Acss3; Escherichia coli K-12 prpE]; 3-hydroxypropionyl-CoA synthase (EC 6.2.1.36): ATP + acetate + CoA = AMP + diphosphate + acetyl-CoA
   note: two-step reaction (see R00316+R00236); natural substrates
   ids: KEGG R00235; MetaCyc ACETATE--COA-LIGASE-RXN; SABIO-RK 179; BRENDA BR60
- 4-coumarate-CoA ligase (EC 6.2.1.12) [Arabidopsis thaliana 4CL1, 4CL2, 4CL3, 4CL4, 4CLL1, 4CLL2, 4CLL3, 4CLL6, 4CLL8]; medium-chain acyl-CoA ligase (EC 6.2.1.2) [Homo sapiens ACSM2A, ACSM2B, ACSF2, ACSL3, ACSL6, ACSM1, ACSM3, ACSM4, ACSM5, ACSM6; Mus musculus Acsf2, Acsl3, Acsl6, Acsm1, Acsm2, Acsm3, Acsm4, Acsm5; Arabidopsis thaliana AAE11, AAE7]; phenylacetate-CoA ligase (EC 6.2.1.30) [Escherichia coli K-12 paaK]: ATP + 4-coumarate + CoA = AMP + diphosphate + 4-coumaroyl-CoA
   note: natural substrates
   ids: KEGG R01616; MetaCyc 4-COUMARATE--COA-LIGASE-RXN; SABIO-RK 1761; BRENDA BR63
- phosphoglycolate phosphatase (EC 3.1.3.18) [Homo sapiens PGP; Mus musculus Pgp; Saccharomyces cerevisiae S288C PHO13; Escherichia coli K-12 gph; Arabidopsis thaliana PGLP1A, PGLP1B, PGLP2]; acid phosphatase (EC 3.1.3.2) [Homo sapiens ACP7, ACP5, ACP1, ACP2, ACP3; Mus musculus Acp7, Acp5, Acp1, Acp2, Acp3; Saccharomyces cerevisiae S288C PHO3, PHO5, PHO11, PHO12, DIA3, LTP1; Escherichia coli K-12 aphA; Arabidopsis thaliana PAP10, PAP11, PAP12, PAP13, PAP15, PAP17, PAP18, PAP19, PAP20, PAP21, PAP22, PAP23]; N-acylneuraminate-9-phosphatase (EC 3.1.3.29) [Homo sapiens NANP; Mus musculus Nanp]; 2-phosphosulfolactate phosphatase (EC 3.1.3.71) [Bacillus subtilis subsp. subtilis str. 168 comB]; Bisphosphoglycerate mutase (EC 5.4.2.4) [Homo sapiens PGAM1, PGAM2, PGAM4, BPGM; Mus musculus Pgam1, Pgam2, Bpgm]: 2-Phosphoglycolate + H2O = glycolate + phosphate
   note: natural substrates
   ids: KEGG R01334; MetaCyc GPH-RXN; SABIO-RK 433; BRENDA BR6356
- ornithine decarboxylase (EC 4.1.1.17) [Homo sapiens ODC1; Mus musculus Odc1; Saccharomyces cerevisiae S288C SPE1; Escherichia coli K-12 speC, speF]; lysine decarboxylase (EC 4.1.1.18) [Escherichia coli K-12 ldcC, cadA]; arginine decarboxylase (EC 4.1.1.19) [Escherichia coli K-12 adiA, speA; Arabidopsis thaliana ADC1, ADC2; Bacillus subtilis subsp. subtilis str. 168 speA]; adenosylmethionine decarboxylase (EC 4.1.1.50) [Homo sapiens AMD1; Mus musculus Amd1, Amd2; Saccharomyces cerevisiae S288C SPE2; Escherichia coli K-12 speD; Arabidopsis thaliana SAMDC1, SAMDC2, SAMDC3, SAMDC4; Bacillus subtilis subsp. subtilis str. 168 speH]; diaminobutyrate decarboxylase (EC 4.1.1.86); lysine/ornithine carboxy-lyase (EC 4.1.1.B12): L-lysine = cadaverine + CO2
   note: natural substrates
   ids: KEGG R00462; MetaCyc LYSDECARBOX-RXN; SABIO-RK 899; BRENDA BR6435
- (R)-mandelonitrile lyase (EC 4.1.2.10) [Arabidopsis thaliana HNL, At1g73050]; hydroxymandelonitrile lyase (EC 4.1.2.11); aliphatic (R)-hydroxynitrile lyase (EC 4.1.2.46); (S)-hydroxynitrile lyase (EC 4.1.2.47); aromatic (R)-hydroxynitrile lyase (EC 4.1.2.B6): (R)-mandelonitrile = cyanide + benzaldehyde
   note: natural substrates
   ids: KEGG R01767; MetaCyc MANDELONITRILE-LYASE-RXN; SABIO-RK 15344,1865; BRENDA BR6436,BS368134
- acetyl-CoA carboxylase (EC 6.4.1.2) [Homo sapiens ACACA, ACACB; Mus musculus Acaca, Acacb; Saccharomyces cerevisiae S288C ACC1, HFA1; Arabidopsis thaliana ACC1, ACC2]; propionyl-CoA carboxylase (EC 6.4.1.3) [Homo sapiens PCCA, PCCB; Mus musculus Pcca, Pccb; Bacillus subtilis subsp. subtilis str. 168 yqjD]; methylcrotonoyl-CoA carboxylase (EC 6.4.1.4) [Homo sapiens MCCC1, MCCC2; Mus musculus Mccc1, Mccc2; Arabidopsis thaliana MCCA, MCCB]: ATP + acetyl-CoA + hydrogencarbonate = ADP + phosphate + malonyl-CoA
   note: two-step reaction (see R04385 + R04386); natural substrates
   ids: KEGG R00742; MetaCyc ACETYL-COA-CARBOXYLTRANSFER-RXN; SABIO-RK 542; BRENDA BR6444
- succinate-CoA ligase (GDP-forming) (EC 6.2.1.4) [Homo sapiens SUCLG1, SUCLG2; Mus musculus Suclg1, Suclg2]: GTP + succinate + CoA = GDP + phosphate + succinyl-CoA
   note: natural substrates
   ids: KEGG R00432; MetaCyc SUCCINATE--COA-LIGASE-GDP-FORMING-RXN; SABIO-RK 259; BRENDA BR87
- acetate-CoA ligase (ADP-forming) (EC 6.2.1.13); succinate-CoA ligase (GDP-forming) (EC 6.2.1.4) [Homo sapiens SUCLG1, SUCLG2; Mus musculus Suclg1, Suclg2]; succinate-CoA ligase (ADP-forming) (EC 6.2.1.5) [Homo sapiens SUCLG1, SUCLA2; Mus musculus Suclg1, Sucla2; Saccharomyces cerevisiae S288C LSC1, LSC2; Escherichia coli K-12 sucC, sucD; Arabidopsis thaliana At5g08300, At5g23250, At2g20420; Bacillus subtilis subsp. subtilis str. 168 sucC, sucD]: ATP + succinate + CoA = ADP + phosphate + succinyl-CoA
   note: natural substrates
   ids: KEGG R00405; MetaCyc SUCCCOASYN-RXN; SABIO-RK 260; BRENDA BR88
- morphine 6-dehydrogenase (EC 1.1.1.218); codeinone reductase (NADPH) (EC 1.1.1.247): codeine + NADP+ = codeinone + NADPH + H+
   note: natural substrates
   ids: KEGG R05124; MetaCyc 1.1.1.247-RXN; SABIO-RK 4745; BRENDA BR916
- salutaridine reductase (NADPH) (EC 1.1.1.248): salutaridinol + NADP+ = salutaridine + NADPH + H+
   note: natural substrates
   ids: KEGG R04697; MetaCyc 1.1.1.248-RXN; BRENDA BR917
- no enzyme assigned; aspartate-ammonia ligase (EC 6.3.1.1) [Escherichia coli K-12 asnA]; asparagine synthase (glutamine-hydrolysing) (EC 6.3.5.4) [Homo sapiens ASNS; Mus musculus Asns; Saccharomyces cerevisiae S288C ASN1, ASN2; Escherichia coli K-12 asnB; Arabidopsis thaliana ASN1, ASN2, ASN3; Bacillus subtilis subsp. subtilis str. 168 asnB, asnH, asnO]: ATP + L-aspartate + NH3 = AMP + diphosphate + L-asparagine
   note: second step of multi-step reaction (ec 6.3.5.4, see R00578, R00256+R00483); natural substrates, multi-step reaction
   ids: KEGG R00483; MetaCyc ASNSYNA-RXN,RXN-22734; BRENDA BR93
- 1-(5-phosphoribosyl)-5-[(5-phosphoribosylamino)methylideneamino]imidazole-4-carboxamide isomerase (EC 5.3.1.16) [Saccharomyces cerevisiae S288C HIS6; Escherichia coli K-12 hisA; Arabidopsis thaliana HISN3; Bacillus subtilis subsp. subtilis str. 168 hisA]: N-(5'-Phospho-D-ribosylformimino)-5-amino-1-(5''-phospho-D-ribosyl)-4-imidazolecarboxamide = N-(5'-Phospho-D-1-ribulosylformimino)-5-amino-1-(5''-phospho-D-ribosyl)-4-imidazolecarboxamide
   note: natural substrates
   ids: KEGG R04640; MetaCyc PRIBFAICARPISOM-RXN; SABIO-RK 4302; BRENDA BR225,BS1029
- chalcone isomerase (EC 5.5.1.6) [Arabidopsis thaliana CHI1, CHI2, CHI3]: 4,2',4'-trihydroxychalcone = (2S)-4',7-dihydroxyflavanone
   note: chalcone isomerase; Functional and structural studies have indicated that chalcone isomerase, catalyzing the first step towards isoflavonoids, accelerates the stereochemically defined intramolecular cyclization of chalcones into biologically active (2S)-flavanones by selectively binding an ionized chalcone in a conformation conducive to ring closure in a diffusion-controlled reaction.; natural substrates
   ids: KEGG R06556; MetaCyc RXN-3221; SABIO-RK 6132; BRENDA BS1265,BS379031,BS444831
- phosphoenolpyruvate carboxykinase (GTP) (EC 4.1.1.32) [Homo sapiens PCK1, PCK2; Mus musculus Pck1, Pck2]; phosphoenolpyruvate carboxykinase (ATP) (EC 4.1.1.49) [Saccharomyces cerevisiae S288C PCK1; Escherichia coli K-12 pckA; Arabidopsis thaliana PCK1, PCK2; Bacillus subtilis subsp. subtilis str. 168 pckA]: ITP + oxaloacetate = IDP + phosphoenolpyruvate + CO2
   note: natural substrates
   ids: KEGG R00726; MetaCyc RXN-12481; SABIO-RK 583; BRENDA BS1402
- ADP-ribose diphosphatase (EC 3.6.1.13) [Homo sapiens NUDT14, NUDT5, NUDT9; Mus musculus Nudt14, Nudt5, Nudt9; Saccharomyces cerevisiae S288C YSA1; Escherichia coli K-12 nudF; Arabidopsis thaliana At4g24730, NUDT10, NUDT14, NUDT23, NUDT2, NUDT4, NUDT6, NUDT7; Bacillus subtilis subsp. subtilis str. 168 nudF]; ADP-sugar diphosphatase (EC 3.6.1.21) [Arabidopsis thaliana NUDT14]; UDP-sugar diphosphatase (EC 3.6.1.45) [Escherichia coli K-12 ushA]; nucleotide diphosphatase (EC 3.6.1.9) [Homo sapiens ASMTL, ENPP1, ENPP3, NUDT15; Mus musculus Enpp1, Enpp3, Nudt15; Saccharomyces cerevisiae S288C NPP1, NPP2, YOR111W; Escherichia coli K-12 yhdE, nudI; Bacillus subtilis subsp. subtilis str. 168 maf]; no enzyme assigned: ADP-glucose + H2O = AMP + alpha-D-glucose 1-phosphate
   note: natural substrates
   ids: KEGG R00951; MetaCyc RXN-10770; SABIO-RK 1264,8816; BRENDA BS141208,BS141270
- uroporphyrinogen decarboxylase (EC 4.1.1.37) [Homo sapiens UROD; Mus musculus Urod; Saccharomyces cerevisiae S288C HEM12; Escherichia coli K-12 hemE; Arabidopsis thaliana HEME1, HEME2; Bacillus subtilis subsp. subtilis str. 168 hemE]: uroporphyrinogen I = coproporphyrinogen I + 4 CO2
   note: natural substrates
   ids: KEGG R04972; MetaCyc RXN-10642; BRENDA BS1428
- ribulose-bisphosphate carboxylase (EC 4.1.1.39) [Arabidopsis thaliana rbcL];  (EC 1.13.11): D-Ribulose 1,5-bisphosphate + O2 = D-3-Phosphoglycerate + 2-phosphoglycolate
   note: ribulose-bisphosphate carboxylase (see R00024) also utilizes O2 instead of CO2; natural substrates
   ids: KEGG R03140; MetaCyc RXN-961; SABIO-RK 8708; BRENDA BS1442
- aliphatic (R)-hydroxynitrile lyase (EC 4.1.2.46); (S)-hydroxynitrile lyase (EC 4.1.2.47): Acetone cyanhydrin = Cyanide + acetone
   note: natural substrates
   ids: KEGG R01553; MetaCyc ACETONE-CYANHYDRIN-LYASE-RXN; SABIO-RK 1710; BRENDA BS1762
- coniferyl-alcohol dehydrogenase (EC 1.1.1.194); cinnamyl-alcohol dehydrogenase (EC 1.1.1.195) [Arabidopsis thaliana CAD1, CAD2, CAD3, CAD4, CAD5, CAD6, CAD7, CAD8, CAD9]; alcohol dehydrogenase (NADP+) (EC 1.1.1.2) [Homo sapiens AKR1A1, AKR7A3; Mus musculus Akr1a1; Saccharomyces cerevisiae S288C ADH6, ADH7, YPR1; Escherichia coli K-12 ahr, dkgA, dkgB, gpr, yahK, yeaE, yqhD]; aryl-alcohol dehydrogenase (NADP+) (EC 1.1.1.91): sinapaldehyde + NADPH + H+ = sinapyl alcohol + NADP+
   note: Acts on |FRAME: CONIFERYL-ALCOHOL|, |FRAME: SINAPYL-ALCOHOL|, |FRAME: COUMARYL-ALCOHOL| and |FRAME: CINNAMYL-ALC| (cf. |FRAME: RXN-2602 "EC 1.1.1.194 coniferyl-alcohol dehydrogenase"|).; natural substrates
   ids: KEGG R03918; MetaCyc RXN-1125; SABIO-RK 3663; BRENDA BS187664
- no enzyme assigned; histidinol dehydrogenase (EC 1.1.1.23) [Saccharomyces cerevisiae S288C HIS4; Escherichia coli K-12 hisD; Arabidopsis thaliana HISN8; Bacillus subtilis subsp. subtilis str. 168 hisD]: L-histidinal + NAD+ + H2O = L-histidine + NADH + H+
   note: second step of two-step reaction (R01158, R03012+R01163)   following after R03012; This subreaction of |FRAME: RXN-8001| is physiologically irreversible per |CITS: [8037463]|.; natural substrates
   ids: KEGG R01163; MetaCyc HISTALDEHYD-RXN; BRENDA BS187855
- 3-hydroxybutyryl-CoA dehydrogenase (EC 1.1.1.157) [Bacillus subtilis subsp. subtilis str. 168 mmgB]; 3-hydroxy-2-methylbutyryl-CoA dehydrogenase (EC 1.1.1.178) [Homo sapiens HSD17B10; Mus musculus Hsd17b10]; 3-hydroxyacyl-CoA dehydrogenase (EC 1.1.1.35) [Homo sapiens EHHADH, HSD17B10, HADH; Mus musculus Ehhadh, Hsd17b10, Hadh; Escherichia coli K-12 fadB, fadJ; Arabidopsis thaliana AIM1, MFP2; Bacillus subtilis subsp. subtilis str. 168 fadN]; acetoacetyl-CoA reductase (EC 1.1.1.36): (S)-3-hydroxybutyryl-CoA + NAD+ = acetoacetyl-CoA + NADH
   note: natural substrates
   ids: KEGG R01975; MetaCyc RXN-11662; SABIO-RK 2018; BRENDA BS188053
- xanthine dehydrogenase (EC 1.17.1.4) [Homo sapiens XDH; Mus musculus Xdh; Escherichia coli K-12 xdhA, xdhB; Arabidopsis thaliana XDH1, XDH2; Bacillus subtilis subsp. subtilis str. 168 pucA, pucC, pucD, pucE]; acetaldehyde dehydrogenase (acetylating) (EC 1.2.1.10) [Escherichia coli K-12 mhpF, adhE, eutE]; malonate-semialdehyde dehydrogenase (acetylating) (EC 1.2.1.18); aminobutyraldehyde dehydrogenase (EC 1.2.1.19) [Homo sapiens ALDH1A1, ALDH9A1, ALDH2; Mus musculus Aldh1a1, Aldh9a1, Aldh2; Escherichia coli K-12 patD, puuC; Arabidopsis thaliana ALDH10A8, ALDH10A9]; glycolaldehyde dehydrogenase (EC 1.2.1.21) [Escherichia coli K-12 aldA]; lactaldehyde dehydrogenase (EC 1.2.1.22) [Escherichia coli K-12 aldA]; succinate-semialdehyde dehydrogenase (NAD+) (EC 1.2.1.24) [Homo sapiens ALDH2, ALDH5A1; Mus musculus Aldh2, Aldh5a1; Escherichia coli K-12 puuC; Arabidopsis thaliana ALDH5F1]; 2,5-dioxovalerate dehydrogenase (EC 1.2.1.26) [Bacillus subtilis subsp. subtilis str. 168 gucD]; benzaldehyde dehydrogenase (NAD+) (EC 1.2.1.28) [Homo sapiens ALDH1A1, ALDH1B1, ALDH3A1, ALDH3B1; Mus musculus Aldh1a1, Aldh1b1, Aldh3a1, Aldh3b1; Bacillus subtilis subsp. subtilis str. 168 yfmT]; aldehyde dehydrogenase (NAD+) (EC 1.2.1.3) [Homo sapiens ALDH1A1, ALDH1B1, ALDH3A2, ALDH3B2, ALDH7A1, ALDH9A1, ALDH2; Mus musculus Aldh1a1, Aldh1a7, Aldh1b1, Aldh3a2, Aldh3b2, Aldh3b3, Aldh7a1, Aldh9a1, Aldh2; Saccharomyces cerevisiae S288C ALD2, ALD3, HFD1; Arabidopsis thaliana ALDH22A1, ALDH2B4, ALDH2B7, ALDH2C4, ALDH3F1, ALDH3H1, ALDH3I1, ALDH7B4; Bacillus subtilis subsp. subtilis str. 168 ywdH, aldX, dhaS, aldY]; L-aminoadipate-semialdehyde dehydrogenase (EC 1.2.1.31) [Homo sapiens ALDH7A1; Mus musculus Aldh7a1; Saccharomyces cerevisiae S288C LYS2]; aminomuconate-semialdehyde dehydrogenase (EC 1.2.1.32) [Homo sapiens ALDH8A1; Mus musculus Aldh8a1]; retinal dehydrogenase (EC 1.2.1.36) [Homo sapiens ALDH1A1, ALDH1A2, ALDH1A3, ALDH1B1, ALDH2; Mus musculus Aldh1a1, Aldh1a2, Aldh1a3, Aldh1b1, Aldh2]; phenylacetaldehyde dehydrogenase (EC 1.2.1.39) [Escherichia coli K-12 feaB]; aldehyde dehydrogenase (NADP+) (EC 1.2.1.4) [Saccharomyces cerevisiae S288C ALD5, ALD6; Escherichia coli K-12 aldB]; glutamate-5-semialdehyde dehydrogenase (EC 1.2.1.41) [Homo sapiens ALDH18A1; Mus musculus Aldh18a1; Saccharomyces cerevisiae S288C PRO2; Escherichia coli K-12 proA; Arabidopsis thaliana P5CSA, P5CSB; Bacillus subtilis subsp. subtilis str. 168 proA]; formaldehyde dehydrogenase (EC 1.2.1.46) [Homo sapiens ALDH9A1, ALDH2; Mus musculus Aldh9a1, Aldh2; Bacillus subtilis subsp. subtilis str. 168 yycR]; 4-trimethylammoniobutyraldehyde dehydrogenase (EC 1.2.1.47) [Homo sapiens ALDH9A1; Mus musculus Aldh9a1; Arabidopsis thaliana ALDH10A8, ALDH10A9]; long-chain-aldehyde dehydrogenase (EC 1.2.1.48) [Homo sapiens ALDH3B1, ALDH3B2; Mus musculus Aldh3b1, Aldh3b2]; aldehyde dehydrogenase [NAD(P)+] (EC 1.2.1.5) [Homo sapiens ALDH3A1, ALDH3B1; Mus musculus Aldh3a1, Aldh3b1; Saccharomyces cerevisiae S288C ALD4]; salicylaldehyde dehydrogenase (EC 1.2.1.65); fluoroacetaldehyde dehydrogenase (EC 1.2.1.69); betaine-aldehyde dehydrogenase (EC 1.2.1.8) [Homo sapiens ALDH7A1; Mus musculus Aldh7a1; Escherichia coli K-12 betA, betB; Arabidopsis thaliana ALDH10A8, ALDH10A9; Bacillus subtilis subsp. subtilis str. 168 gbsA]; 2-hydroxymuconate-6-semialdehyde dehydrogenase (EC 1.2.1.85); L-glutamate gamma-semialdehyde dehydrogenase (EC 1.2.1.88) [Homo sapiens ALDH4A1; Mus musculus Aldh4a1; Saccharomyces cerevisiae S288C PUT2; Escherichia coli K-12 putA; Arabidopsis thaliana ALDH12A1; Bacillus subtilis subsp. subtilis str. 168 putC, rocA]; 4-(gamma-glutamylamino)butanal dehydrogenase (EC 1.2.1.99) [Escherichia coli K-12 puuC]; aldehyde ferredoxin oxidoreductase (EC 1.2.7.5): acetaldehyde + NAD+ + H2O = acetate + NADH + H+
   note: NADP+ (ec 1.2.1.5, see R00711); natural substrates
   ids: KEGG R00710; MetaCyc RXN66-3; SABIO-RK 544; BRENDA BS189125
- cinnamoyl-CoA reductase (EC 1.2.1.44) [Arabidopsis thaliana CCR1, CCR2]; no enzyme assigned: sinapoyl-CoA + NADPH = sinapic aldehyde + CoA + NADP+
   note: natural substrates
   ids: KEGG R02220; MetaCyc RXN-1124; SABIO-RK 2192; BRENDA BS189224
- cinnamoyl-CoA reductase (EC 1.2.1.44) [Arabidopsis thaliana CCR1, CCR2]: p-coumaroyl-CoA + NADPH = p-coumaric aldehyde + CoA + NADP+
   note: natural substrates
   ids: KEGG R01615; MetaCyc RXN-1101; SABIO-RK 1760; BRENDA BS189225,BS388396
- cinnamoyl-CoA reductase (EC 1.2.1.44) [Arabidopsis thaliana CCR1, CCR2]; coniferyl-aldehyde dehydrogenase (EC 1.2.1.68): feruloyl-CoA + NADPH = ferulic aldehyde + CoA + NADP+
   note: natural substrates
   ids: KEGG R02193; MetaCyc RXN-1106; SABIO-RK 2166; BRENDA BS189226
- cystathionine beta-synthase (EC 4.2.1.22) [Homo sapiens CBS; Mus musculus Cbs; Saccharomyces cerevisiae S288C CYS4]; cysteine synthase (EC 2.5.1.47) [Saccharomyces cerevisiae S288C MET17, MCY1, HSU1; Escherichia coli K-12 cysK, cysM; Arabidopsis thaliana DES1, CYSC1, CYSD1, CYSD2, OASA1, OASC, OASB; Bacillus subtilis subsp. subtilis str. 168 cysK, ytkP]; O-acetylhomoserine aminocarboxypropyltransferase (EC 2.5.1.49) [Saccharomyces cerevisiae S288C MET17, HSU1]: L-Serine + HS- = Cysteine + OH-
   note: natural substrates
   ids: KEGG R00891; MetaCyc RXN-19038; SABIO-RK 1214; BRENDA BS1928